Relations of Homo sapiens GNAL in Comparative Toxicogenomics Database, through Pathway Commons
Pathway Commons computed the links between genes from records about chemicals. Many just mean that two genes share a chemical or a treatment in the cited papers.

GNAL catalyses a step that precedes the step catalysed by CGA [PMID 15598656, 23071612]; CGB3 [PMID 15598656, 19541795]; CGB5 [PMID 15598656, 19541795]; CGB8 [PMID 15598656, 19541795]; LHB [PMID 15598656, 23071612].
GNAL changes the state of ARRB2 [PMID 15598656, 25191754]; CARM1 [PMID 15598656, 20360387]; DISC1 [PMID 15598656, 16293762]; ESR1 [PMID 15598656, 20360387]; GCG [PMID 29070885]; GLP1R [PMID 15598656, 25191754]; GRK2 [PMID 15598656, 25191754]; HRH2 [PMID 15598656]; INHBA [PMID 15598656, 20074812]; PDE4B [PMID 15598656, 16293762]; PRL [PMID 15598656, 20074812]; PTK2 [PMID 12826277, 15598656]; RAP1B [PMID 15598656, 21693435]; TFF1 [PMID 15598656, 20360387].
GNAL controls production of 3',5'-cyclic AMP [PMID 12724320, 15598656].
GNAL has its expression controlled by NOG [PMID 27188386].
GNAL is affected by 17beta-hydroxy-5alpha-androstan-3-one [PMID 29581250]; Arsenic [PMID 25304211]; Arsenic Trioxide [PMID 15761015]; Copper [PMID 20971185]; FR900359 [PMID 37730182]; N(alpha)-methyl-L-tryptophan [PMID 22595364, 31054353]; S-(1,2-dichlorovinyl)-L-cysteine [PMID 35811015]; aflatoxin B1 [PMID 27153756, 30157460]; all-trans-retinoic acid [PMID 33167477]; benzo[a]pyrene [PMID 21839799, 27901495, 32234424]; crocidolite asbestos [PMID 25351596]; cyclosporin A [PMID 20106945]; dorsomorphin [PMID 27188386]; ethylene glycol bis(2-aminoethyl)tetraacetic acid [PMID 15598656]; gallic acid [PMID 34408198]; lead(0) [PMID 28903495]; lipopolysaccharide [PMID 35811015]; methylmercury chloride [PMID 23179753, 26272509, 27188386, 28001369]; nickel sulfate [PMID 22714537]; paracetamol [PMID 26690555, 29067470]; rifampicin [PMID 24552687]; silicon dioxide [PMID 25351596]; sunitinib [PMID 31533062]; thimerosal [PMID 27188386]; valproic acid [PMID 23179753, 24935251, 27188386, 29154799].